MNXR165887: sulfiredoxin

Reaction: [protein]-disulfide + S-hydroxy-L-cysteinyl-[peroxiredoxin] + ADP + phosphate = [protein]-dithiol + S-hydroxy-S-oxy-L-cysteinyl-[peroxiredoxin] + ATP
Not balanced or not checked.
Compounds:
- [protein]-disulfide (MNXM1090169; rheaG:10593)
- S-hydroxy-L-cysteinyl-[peroxiredoxin] (MNXM1090688; rheaG:13681)
- ADP (MNXM40333; chebi:456216), C10H12N5O10P2, charge -3, SMILES NC1=NC=NC2=C1N=CN2[C@@H]1O[C@H](COP(=O)([O-])OP(=O)([O-])[O-])[C@@H](O)[C@H]1O
- phosphate (MNXM9; chebi:43474), HO4P, charge -2, SMILES [H]OP(=O)([O-])[O-]
- [protein]-dithiol (MNXM1090170; rheaG:10594)
- S-hydroxy-S-oxy-L-cysteinyl-[peroxiredoxin] (MNXM1563353; rheaG:17976)
- ATP (MNXM3; chebi:30616), C10H12N5O13P3, charge -4, SMILES NC1=NC=NC2=C1N=CN2[C@@H]1O[C@H](COP(=O)([O-])OP(=O)([O-])OP(=O)([O-])[O-])[C@@H](O)[C@H]1O
EC numbers: 1.8.98.2 (sulfiredoxin)

The same reaction in each source database:
- Rhea 17545: S-hydroxy-S-oxy-L-cysteinyl-[peroxiredoxin] + [protein]-dithiol + ATP = S-hydroxy-L-cysteinyl-[peroxiredoxin] + [protein]-disulfide + ADP + phosphate
